MNXR198781: FMNH2-dependent monooxygenase (sulfoacetate)

Reaction: FMNH2 (MNXM1107623) + sulfoacetate (MNXM1949) + H(+) (MNXM1) + O2 (MNXM735438) = FMN (MNXM1364147) + glyoxylate (MNXM69) + sulfite (MNXM726339) + H2O (WATER)
Mass and charge balanced.

The same reaction in each source database:
- BiGG FDMO6 (FMNH2-dependent monooxygenase (sulfoacetate)): FMN C17H19N4O9P + Glyoxylate + H+ + H2O H2O + Sulfite = Reduced FMN + O2 O2 + Sulfoacetate
- ModelSEED rxn08471 (FMNH2-dependent monooxygenase (sulfoacetate); FDMO6; FMN-dependent monooxygenase (sulfoacetate)): O2 + FMNH2 + Sulfoacetate = H2O + Glyoxalate + FMN + Sulfite
- VMH FDMO6: O2 + Reduced FMN + sulfoacetate => h + Water + glyoxylate + FMN + Sulfite
